A KEGG ortholog group

Pathways:
Amoebiasis (map05146)

Name of this ortholog: pore-forming peptide ameobapore
KEGG ortholog K13973
Symbol: AP

References:
Leippe M et al. Amoebapores, a family of membranolytic peptides from cytoplasmic granules of Entamoeba histolytica: isolation, primary structure, and pore formation in bacterial cytoplasmic membranes. Mol Microbiol 14:895-904 (1994) PMID:7715451
